Reaction: N-(3-(2-Furyl)-acryloyl)-phenylalanine + L-phenylalanine = N-(3-(2-Furyl)-acryloyl)-phenylalanyl-phenylalanine + H2O
Not balanced or not checked.
Compounds:
- N-(3-(2-Furyl)-acryloyl)-phenylalanine (MNXM168383; sabiorkM:29388), C16H15NO4, charge 0, SMILES O=C(O)C(CC1=CC=CC=C1)N=C(O)C=CC1=CC=CO1
- L-phenylalanine (MNXM741664; chebi:58095), C9H11NO2, charge 0, SMILES [NH3+][C@@H](CC1=CC=CC=C1)C(=O)[O-]
- N-(3-(2-Furyl)-acryloyl)-phenylalanyl-phenylalanine (MNXM168384; sabiorkM:29389), C16H15NO4, charge 0, SMILES O=C(O)[C@H](CC1=CC=CC=C1)/N=C(O)/C=C/C1=CC=CO1
- H2O (WATER; mnx:WATER), H2O, charge 0, SMILES [H]O[H]

The same reaction in each source database:
- SABIO-RK: H2O + N-(3-(2-Furyl)-acryloyl)-phenylalanyl-phenylalanine = Phenylalanine + N-(3-(2-Furyl)-acryloyl)-phenylalanine

Names: carboxypeptidase C
EC numbers: 3.4.16.5 (carboxypeptidase C)
Source identifiers: SABIO-RK 13775
MetaNetX MNXR132323
